Organism: Staphylococcus aureus (strain N315)

Member: Aminopyrimidine aminohydrolase, gene tenA (SA1897), UniProt Q7A4F3, EC 3.5.99.2
  4-amino-5-aminomethyl-2-methylpyrimidine + H2O = 4-amino-5-hydroxymethyl-2-methylpyrimidine + NH4(+) [RHEA:31799]
  thiamine + H2O = 5-(2-hydroxyethyl)-4-methylthiazole + 4-amino-5-hydroxymethyl-2-methylpyrimidine + H(+) [RHEA:17509]
  Evidence for the pathway: by similarity
Member: Probable tRNA sulfurtransferase, gene thiI (SA1537), UniProt Q99TE8, EC 2.8.1.4
  [ThiI sulfur-carrier protein]-S-sulfanyl-L-cysteine + a uridine in tRNA + 2 reduced [2Fe-2S]-[ferredoxin] + ATP + H(+) = [ThiI sulfur-carrier protein]-L-cysteine + a 4-thiouridine in tRNA + 2 oxidized [2Fe-2S]-[ferredoxin] + AMP + diphosphate [RHEA:24176]
  [ThiS sulfur-carrier protein]-C-terminal Gly-Gly-AMP + S-sulfanyl-L-cysteinyl-[cysteine desulfurase] + AH2 = [ThiS sulfur-carrier protein]-C-terminal-Gly-aminoethanethioate + L-cysteinyl-[cysteine desulfurase] + A + AMP + 2 H(+) [RHEA:43340]
  Location: Cytoplasm
  Evidence for the pathway: by sequence model

Sub-pathway: 4-amino-2-methyl-5-diphosphomethylpyrimidine from 5-amino-1-(5-phospho-D-ribosyl)imidazole
Step 2 of 3: Hydroxymethylpyrimidine/phosphomethylpyrimidine kinase, gene thiD (SA1896), UniProt P99124, EC 2.7.1.49, 2.7.4.7
  4-amino-5-hydroxymethyl-2-methylpyrimidine + ATP = 4-amino-2-methyl-5-(phosphooxymethyl)pyrimidine + ADP + H(+) [RHEA:23096]
  4-amino-2-methyl-5-(phosphooxymethyl)pyrimidine + ATP = 4-amino-2-methyl-5-(diphosphooxymethyl)pyrimidine + ADP [RHEA:19893]
  Function: Catalyzes the phosphorylation of hydroxymethylpyrimidine phosphate (HMP-P) to HMP-PP, and of HMP to HMP-P.
Step 3 of 3: Hydroxymethylpyrimidine/phosphomethylpyrimidine kinase, gene thiD (SA1896), UniProt P99124, EC 2.7.1.49, 2.7.4.7
  4-amino-5-hydroxymethyl-2-methylpyrimidine + ATP = 4-amino-2-methyl-5-(phosphooxymethyl)pyrimidine + ADP + H(+) [RHEA:23096]
  4-amino-2-methyl-5-(phosphooxymethyl)pyrimidine + ATP = 4-amino-2-methyl-5-(diphosphooxymethyl)pyrimidine + ADP [RHEA:19893]

Sub-pathway: 4-methyl-5-(2-phosphoethyl)-thiazole from 5-(2-hydroxyethyl)-4-methylthiazole
Step 1 of 1: Hydroxyethylthiazole kinase, gene thiM (SA1895), UniProt P66923, EC 2.7.1.50
  5-(2-hydroxyethyl)-4-methylthiazole + ATP = 4-methyl-5-(2-phosphooxyethyl)-thiazole + ADP + H(+) [RHEA:24212]
  Cofactors: Mg(2+)
  Evidence for the pathway: by sequence model

Sub-pathway: thiamine phosphate from 4-amino-2-methyl-5-diphosphomethylpyrimidine and 4-methyl-5-(2-phosphoethyl)-thiazole
Step 1 of 1: Thiamine-phosphate synthase, gene thiE (SA1894), UniProt P66919, EC 2.5.1.3
  2-[(2R,5Z)-2-carboxy-4-methylthiazol-5(2H)-ylidene]ethyl phosphate + 4-amino-2-methyl-5-(diphosphooxymethyl)pyrimidine + 2 H(+) = thiamine phosphate + CO2 + diphosphate [RHEA:47844]
  2-(2-carboxy-4-methylthiazol-5-yl)ethyl phosphate + 4-amino-2-methyl-5-(diphosphooxymethyl)pyrimidine + 2 H(+) = thiamine phosphate + CO2 + diphosphate [RHEA:47848]
  4-methyl-5-(2-phosphooxyethyl)-thiazole + 4-amino-2-methyl-5-(diphosphooxymethyl)pyrimidine + H(+) = thiamine phosphate + diphosphate [RHEA:22328]
  Cofactors: Mg(2+)
  Evidence for the pathway: by sequence model

Pathway: thiamine diphosphate biosynthesis (cofactor biosynthesis) in Staphylococcus aureus (strain N315).
